Possible Homo sapiens genes, matched automatically to the figure's text: XPC, MIA, GAPDH

Caption: In PDA cells, E47 directed an integrated program of gene expression that controlled cell-cycle progression. (A–E) KEGG cell-cycle pathway reflecting E47-dependent alterations in expression of cell-cycle control genes in each cell line based on RNA-seq data. (F) Western blot analysis after induction of E47 showed increased CDKN1A/p21CIP1 protein. (G) Western blot analysis after induction of E47 showed increased CDKN1B/p27KIP1. (H) shRNA knockdown of CDKN1B/p27KIP1 in PANC-1/E47 cells resulted in an increased number of Ki67-positive cells after induction of nuclear E47. Data represent the mean of 6 separate fields, each with a minimum of 100 cells analyzed by an unpaired t test. Error bars are ± SEM. (I) Left: Western blot analysis showed increased p53-pSER15 in response to 2 × 1610 cGy of γ-irradiation (20 min of exposure on 2 consecutive days using a Gammacell40 Exactor, Research Irradiator with cesium 137 radiation source) to induce the DDR. Cells were harvested 3 hours after the second exposure. Right: Western blot analysis showed no increase in p53-pSER15 in response to induction of E47. ∗∗P ≤ .01. ∗∗∗∗P ≤ .0001.
Paper: E47 Governs the MYC-CDKN1B/p27KIP1-RB Network to Growth Arrest PDA Cells Independent of CDKN2A/p16INK4A and Wild-Type p53. Kathleen M. Scully, et al. Cell Mol Gastroenterol Hepatol. 2018;6(2):181-198. PMC6039985, Figure 3
Pathway figure: In PDA cells, E47 directed an integrated program of gene expression that controlled cell-cycle progression
